Possible molecular mechanism by which alpha-synuclein monomers/oligomers/synuclein fibrils can modulate the A2AR homo-heteroreceptor complexes and their balance in the plasma membrane
Adenosine heteroreceptor complexes in the basal ganglia are implicated in Parkinson’s disease and its treatment. Dasiel O. Borroto-Escuela, et al. J Neural Transm (Vienna). 2019;126(4):455-471. PMC6456481, Fig. 3

Possible molecular mechanism by which alpha-synuclein monomers/oligomers/synuclein fibrils can modulate the A2AR homo-heteroreceptor complexes and their balance in the plasma membrane. In the left part it is proposed that monomeric alpha-synuclein transmembrane (TM) peptides can become linked to the A2AR homoreceptor complex and modulate the A2AR function. Under the modulation of the monomeric alpha-synuclein peptides the A2AR antagonist may favor the formation of non-propagating alpha-synuclein dimers (pathway highlighted in red). Instead the A2A receptor agonist induced A2AR activation (pathway highlighted in green) may in the alpha-synuclein-A2AR complex produce signals that favor the propagation of alpha-synuclein dimers/oligomers into small and large synuclein aggregates that accumulate in Lewy bodies.In the far left several mechanisms are illustrated that can produce posttranslational modifications of alpha-synuclein. It involves changes in phosphorylation, transglutaminase cross-linking and ubiquitination and may play a role in the transformation of alpha-synuclein into propagating alpha-synuclein dimers. Ring-like synuclein oligomers can also be formed, which enter the plasma membrane and there produce beta sheet structures that associate and produce pores through which calcium ions may pass. In the A2AR–mGluR5 heteromer, shown as the coming together of two homodimers (A2AR homodimer in blue and mGluR5 homodimer in green), the signaling pathways are illustrated. Changes in the activity of protein kinases like PKA, PKC and calcium–calmodulin kinase II can have a role in the modulation of the synuclein aggregation process

Possible Homo sapiens genes, matched automatically to the figure's text: GRK6, PLCE1, GRK3, GRK4, GRK5, GRK7, GRK2, GRK1
